# Amir_6997 regulon

Organism: Nakamurella multipartita DSM 44233
Source: RegPrecise 3
Regulator type: Transcription factor
Size: 4 genes in 2 operons
Method: comparative genomics reconstruction; positions are relative to the first gene's start codon

Regulated operons:
- Amir_6997. Site: AATTGTTGAACAATC at -44 (score 5.5). Genes: Amir_6997 (Namu_4799): Transcriptional regulator, GntR family.
- alhA-alhB-COG2814. Site: GATTGTTCAACAATT at -819 (score 5.5). Genes: alhA (Namu_4801): Putative allophanate hydrolase 2, subunit 1 (EC 3.5.1.54); alhB (Namu_4802): Putative allophanate hydrolase 2, subunit 2 (EC 3.5.1.54); COG2814 (Namu_4803): Major facilitator superfamily transporter.

Regulator family: GntR/Others
Regulator locus tag: Namu_4799
Regulog: Amir_6997 - Frankineae/Propionibacterineae/Pseudonocardiaceae
